Left side:
- (3S)-hydroxydocosanoyl-CoA [(3S)-3-hydroxydocosanoyl-CoA(4−)]: CHEBI:87564; formula C43H74N7O18P3S, charge -4; SMILES CCCCCCCCCCCCCCCCCCC[C@H](O)CC(=O)SCCNC(=O)CCNC(=O)[C@H](O)C(C)(C)COP(=O)([O-])OP(=O)([O-])OC[C@H]1O[C@@H](n2cnc3c(N)ncnc32)[C@H](O)[C@@H]1OP(=O)([O-])[O-]
- NAD(+) [NAD(1−)]: CHEBI:57540; formula C21H26N7O14P2, charge -1; SMILES NC(=O)c1ccc[n+]([C@@H]2O[C@H](COP(=O)([O-])OP(=O)([O-])OC[C@H]3O[C@@H](n4cnc5c(N)ncnc54)[C@H](O)[C@@H]3O)[C@@H](O)[C@H]2O)c1
Right side:
- 3-oxodocosanoyl-CoA [3-oxodocosanoyl-CoA(4−)]: CHEBI:71451; formula C43H72N7O18P3S, charge -4; SMILES CCCCCCCCCCCCCCCCCCCC(=O)CC(=O)SCCNC(=O)CCNC(=O)[C@H](O)C(C)(C)COP(=O)([O-])OP(=O)([O-])OC[C@H]1O[C@@H](n2cnc3c(N)ncnc32)[C@H](O)[C@@H]1OP(=O)([O-])[O-]
- NADH [NADH(2−)]: CHEBI:57945; formula C21H27N7O14P2, charge -2; SMILES NC(=O)C1=CN([C@@H]2O[C@H](COP(=O)([O-])OP(=O)([O-])OC[C@H]3O[C@@H](n4cnc5c(N)ncnc54)[C@H](O)[C@@H]3O)[C@@H](O)[C@H]2O)C=CC1
- H(+) [hydron]: CHEBI:15378; formula H, charge 1; SMILES [H+]
Reaction SMILES (left to right): CCCCCCCCCCCCCCCCCCC[C@H](O)CC(=O)SCCNC(=O)CCNC(=O)[C@H](O)C(C)(C)COP(=O)([O-])OP(=O)([O-])OC[C@H]1O[C@@H](N2C=NC3=C2N=CN=C3N)[C@H](O)[C@@H]1OP(=O)([O-])[O-].NC(=O)C1=CC=C[N+]([C@@H]2O[C@H](COP(=O)([O-])OP(=O)([O-])OC[C@H]3O[C@@H](N4C=NC5=C4N=CN=C5N)[C@H](O)[C@@H]3O)[C@@H](O)[C@H]2O)=C1>>CCCCCCCCCCCCCCCCCCCC(=O)CC(=O)SCCNC(=O)CCNC(=O)[C@H](O)C(C)(C)COP(=O)([O-])OP(=O)([O-])OC[C@H]1O[C@@H](N2C=NC3=C2N=CN=C3N)[C@H](O)[C@@H]1OP(=O)([O-])[O-].NC(=O)C1=CN([C@@H]2O[C@H](COP(=O)([O-])OP(=O)([O-])OC[C@H]3O[C@@H](N4C=NC5=C4N=CN=C5N)[C@H](O)[C@@H]3O)[C@@H](O)[C@H]2O)C=CC1.[H+]
Status: approved, chemically balanced.

These participants make up RHEA:78727: (3S)-hydroxydocosanoyl-CoA + NAD(+) = 3-oxodocosanoyl-CoA + NADH + H(+)
Gene Ontology function: GO:0016509 long-chain (3S)-3-hydroxyacyl-CoA dehydrogenase (NAD+) activity
Specific form of: a long-chain (3S)-3-hydroxy fatty acyl-CoA + NAD(+) = a long-chain 3-oxo-fatty acyl-CoA + NADH + H(+) (RHEA:52656)
